Operon: opuCA to opuCD operon
Species: Bacillus subtilis 168
Database: SubtiWiki

Genes in order:
1. opuCA (BSU_33830): glycine betaine/carnitine/choline/arsenobetaine/arsenocholine ABC transporter (ATP-binding protein)
2. opuCB (BSU_33820): glycine betaine/carnitine/choline/arsenobetaine/arsenocholine ABC transporter
3. opuCC (BSU_33810): glycine betaine/carnitine/choline/arsenobetaine/arsenocholine ABC transporter (binding protein)
4. opuCD (BSU_33800): glycine betaine/carnitine/choline/arsenobetaine/arsenocholine ABC transporter

Repressed by: opcR
Activated by: remA
Unknown: rnpM
